Reaction catalysed:
- (6S)-5,6,7,8-tetrahydrofolate + formate + ATP = (6R)-10-formyltetrahydrofolate + ADP + phosphate
Rhea reactions: (6S)-5,6,7,8-tetrahydrofolate + formate + ATP = (6R)-10-formyltetrahydrofolate + ADP + phosphate (RHEA:20221)
Pathways recorded on its proteins:
- One-carbon metabolism; tetrahydrofolate interconversion (313)

Swiss-Prot proteins (313 in 293 organisms):
- Acetivibrio thermocellus (strain ATCC 27405 / DSM 1237 / JCM 9322 / NBRC 103400 / NCIMB 10682 / NRRL B-4536 / VPI 7372) (Clostridium thermocellum): fhs (A3DI22)
- Acholeplasma laidlawii (strain PG-8A): fhs (A9NE95)
- Acidiphilium cryptum (strain JF-5): fhs (A5G276)
- Actinobacillus pleuropneumoniae serotype 5b (strain L20): fhs (A3MZI4)
- Actinobacillus pleuropneumoniae serotype 7 (strain AP76): fhs (B3GX43)
- Aeromonas hydrophila subsp. hydrophila (strain ATCC 7966 / DSM 30187 / BCRC 13018 / CCUG 14551 / JCM 1027 / KCTC 2358 / NCIMB 9240 / NCTC 8049): fhs (A0KIN9)
- Aeromonas salmonicida (strain A449): fhs (A4SPE5)
- Agathobacter rectalis (strain ATCC 33656 / DSM 3377 / JCM 17463 / KCTC 5835 / VPI 0990) (Eubacterium rectale): fhs (C4ZBG8)
- Aliivibrio fischeri (strain ATCC 700601 / ES114) (Vibrio fischeri): fhs (Q5E3V8)
- Aliivibrio fischeri (strain MJ11) (Vibrio fischeri): fhs (B5FG96)
- Aliivibrio salmonicida (strain LFI1238) (Vibrio salmonicida (strain LFI1238)): fhs (B6EIJ9)
- Alkaliphilus oremlandii (strain OhILAs) (Clostridium oremlandii (strain OhILAs)): fhs (A8MIN1)
- Arabidopsis thaliana (Mouse-ear cress): THFS (Q9SPK5)
- Arthrobacter sp. (strain FB24): fhs (A0JZ10)
- Bacillus anthracis: fhs (Q81RE1)
- Bacillus anthracis (strain A0248): fhs (C3P858)
- Bacillus anthracis (strain CDC 684 / NRRL 3495): fhs (C3LKJ6)
- Bacillus cereus (strain 03BB102): fhs (C1ES77)
- Bacillus cereus (strain AH187): fhs (B7HP29)
- Bacillus cereus (strain AH820): fhs (B7JLG8)
- Bacillus cereus (strain ATCC 10987 / NRS 248): fhs (Q739F4)
- Bacillus cereus (strain ATCC 14579 / DSM 31 / CCUG 7414 / JCM 2152 / NBRC 15305 / NCIMB 9373 / NCTC 2599 / NRRL B-3711): fhs (Q81E87)
- Bacillus cereus (strain G9842): fhs (B7IUA4)
- Bacillus cereus (strain Q1): fhs (B9IYP4)
- Bacillus cereus (strain ZK / E33L): fhs (Q63C61)
- Bacillus licheniformis (strain ATCC 14580 / DSM 13 / JCM 2505 / CCUG 7422 / NBRC 12200 / NCIMB 9375 / NCTC 10341 / NRRL NRS-1264 / Gibson 46): fhs (Q65IA6)
- Bacillus pumilus (strain SAFR-032): fhs (A8FEC9)
- Bacillus thuringiensis (strain Al Hakam): fhs (A0RD97)
- Bacillus thuringiensis subsp. konkukian (strain 97-27): fhs (Q6HJK9)
- Bacteroides fragilis (strain ATCC 25285 / DSM 2151 / CCUG 4856 / JCM 11019 / LMG 10263 / NCTC 9343 / Onslow / VPI 2553 / EN-2): fhs (Q5LD60)
- Bacteroides fragilis (strain YCH46): fhs (Q64U80)
- Bacteroides thetaiotaomicron (strain ATCC 29148 / DSM 2079 / JCM 5827 / CCUG 10774 / NCTC 10582 / VPI-5482 / E50): fhs (Q8A9S8)
- Bartonella tribocorum (strain DSM 28219 / CCUG 45778 / CIP 105476 / IBS 506): fhs (A9IM41)
- Beijerinckia indica subsp. indica (strain ATCC 9039 / DSM 1715 / NCIMB 8712): fhs (B2IC30)
- Bifidobacterium longum (strain NCC 2705): fhs (Q8G700)
- Bos taurus (Bovine): MTHFD1L (Q0VCR7)
- Brachyspira hyodysenteriae (strain ATCC 49526 / WA1): fhs (C0QX38)
- Caldanaerobacter subterraneus subsp. tengcongensis (strain DSM 15242 / JCM 11007 / NBRC 100824 / MB4) (Thermoanaerobacter tengcongensis): fhs (Q8R7L3)
- Caldicellulosiruptor bescii (strain ATCC BAA-1888 / DSM 6725 / KCTC 15123 / Z-1320) (Anaerocellum thermophilum): fhs (B9MM59)
- Caldicellulosiruptor saccharolyticus (strain ATCC 43494 / DSM 8903 / Tp8T 6331): fhs (A4XIU2)
- Campylobacter concisus (strain 13826): fhs (A8Z6G1)
- Campylobacter curvus (strain 525.92): fhs (A7GZZ0)
- Carboxydothermus hydrogenoformans (strain ATCC BAA-161 / DSM 6008 / Z-2901): fhs (Q3A9K2)
- Cereibacter sphaeroides (strain ATCC 17023 / DSM 158 / JCM 6121 / CCUG 31486 / LMG 2827 / NBRC 12203 / NCIMB 8253 / ATH 2.4.1.) (Rhodobacter sphaeroides): fhs (Q3J047)
- Cereibacter sphaeroides (strain ATCC 17025 / ATH 2.4.3) (Rhodobacter sphaeroides): fhs (A4WQ11)
- Cereibacter sphaeroides (strain ATCC 17029 / ATH 2.4.9) (Rhodobacter sphaeroides): fhs (A3PM52)
- Cereibacter sphaeroides (strain KD131 / KCTC 12085) (Rhodobacter sphaeroides): fhs (B9KLK4)
- Chelativorans sp. (strain BNC1): fhs (Q11G79)
- Chloroflexus aggregans (strain MD-66 / DSM 9485): fhs (B8GC03)
- Chloroflexus aurantiacus (strain ATCC 29364 / DSM 637 / Y-400-fl): fhs (B9LKW0)
- Chloroflexus aurantiacus (strain ATCC 29366 / DSM 635 / J-10-fl): fhs (A9WIW3)
- Clostridioides difficile (strain 630) (Peptoclostridium difficile): fhs (Q189R2)
- Clostridium acetobutylicum (strain ATCC 824 / DSM 792 / JCM 1419 / IAM 19013 / LMG 5710 / NBRC 13948 / NRRL B-527 / VKM B-1787 / 2291 / W): fhs (Q97EB3)
- Clostridium acidurici (Gottschalkia acidurici): fhs (P13419)
- Clostridium beijerinckii (strain ATCC 51743 / NCIMB 8052) (Clostridium acetobutylicum): fhs (A6LPL1)
- Clostridium botulinum (strain 657 / Type Ba4): fhs (C3KVU4)
- Clostridium botulinum (strain ATCC 19397 / Type A): fhs (A7FZB0)
- Clostridium botulinum (strain Alaska E43 / Type E3): fhs (B2UXU5)
- Clostridium botulinum (strain Eklund 17B / Type B): fhs (B2TI29)
- Clostridium botulinum (strain Hall / ATCC 3502 / NCTC 13319 / Type A): fhs (A5I7P9)
- Clostridium botulinum (strain Kyoto / Type A2): fhs (C1FND0)
- Clostridium botulinum (strain Langeland / NCTC 10281 / Type F): fhs (A7GJB8)
- Clostridium botulinum (strain Loch Maree / Type A3): fhs (B1KTC6)
- Clostridium botulinum (strain Okra / Type B1): fhs (B1IGY1)
- Clostridium cylindrosporum: fhs (Q07064)
- Clostridium kluyveri (strain ATCC 8527 / DSM 555 / NBRC 12016 / NCIMB 10680 / K1): fhs (A5N5B3)
- Clostridium kluyveri (strain NBRC 12016): fhs (B9DYW1)
- Clostridium novyi (strain NT): fhs (A0PXN0)
- Clostridium perfringens (strain 13 / Type A): fhs (Q8XHL4)
- Clostridium perfringens (strain ATCC 13124 / DSM 756 / JCM 1290 / NCIMB 6125 / NCTC 8237 / Type A): fhs (Q0TMI3)
- Clostridium perfringens (strain SM101 / Type A): fhs (Q0SQ82)
- Clostridium tetani (strain Massachusetts / E88): fhs (Q891R3)
- Corynebacterium diphtheriae (strain ATCC 700971 / NCTC 13129 / Biotype gravis): fhs (Q6NH87)
- Corynebacterium jeikeium (strain K411): fhs (Q4JVW2)
- Cutibacterium acnes (strain DSM 16379 / KPA171202) (Propionibacterium acnes): fhs (Q6ABS5)
- Dehalococcoides mccartyi (strain ATCC BAA-2266 / KCTC 15142 / 195) (Dehalococcoides ethenogenes (strain 195)): fhs1 (Q3Z8K3)
- Dehalococcoides mccartyi (strain CBDB1): fhs (Q3ZX40)
- Desulfatibacillum aliphaticivorans: fhs (B8FGU7)
- Desulfitobacterium hafniense (strain Y51): fhs1 (Q251P8), fhs2 (Q24ZZ8)
- Desulforamulus reducens (strain ATCC BAA-1160 / DSM 100696 / MI-1) (Desulfotomaculum reducens): fhs (A4J0S6)
- Desulforapulum autotrophicum (strain ATCC 43914 / DSM 3382 / VKM B-1955 / HRM2) (Desulfobacterium autotrophicum): fhs (C0QAX9)
- Desulfosudis oleivorans (strain DSM 6200 / JCM 39069 / Hxd3) (Desulfococcus oleovorans): fhs (A8ZZJ0)
- Desulfotalea psychrophila (strain LSv54 / DSM 12343): fhs (Q6AL19)
- Desulfovibrio desulfuricans (strain ATCC 27774 / DSM 6949 / MB): fhs (B8J0C2)
- Dinoroseobacter shibae (strain DSM 16493 / NCIMB 14021 / DFL 12): fhs (A8LIR1)
- Drosophila melanogaster (Fruit fly): pug (O96553)
- Elusimicrobium minutum (strain Pei191): fhs (B2KDK9)
- Enterococcus faecalis (strain ATCC 700802 / V583): fhs (Q834D6)
- Fervidobacterium nodosum (strain ATCC 35602 / DSM 5306 / Rt17-B1): fhs (A7HLZ4)
- Finegoldia magna (strain ATCC 29328 / DSM 20472 / WAL 2508) (Peptostreptococcus magnus): fhs (B0S0G1)
- Fusobacterium nucleatum subsp. nucleatum (strain ATCC 25586 / DSM 15643 / BCRC 10681 / CIP 101130 / JCM 8532 / KCTC 2640 / LMG 13131 / VPI 4355): fhs (Q8RHF4)
- Gillisella ampelina (strain ATCC BAA-846 / DSM 112012 / S4) (Agrobacterium vitis): fhs (B9JZN5)
- Granulibacter bethesdensis (strain ATCC BAA-1260 / CGDNIH1): fhs (Q0BW57)
- Haemophilus ducreyi (strain 35000HP / ATCC 700724): fhs (Q7VLW6)
- Haloarcula marismortui (strain ATCC 43049 / DSM 3752 / JCM 8966 / VKM B-1809) (Halobacterium marismortui): fhs (Q5V5Y2)
- Haloquadratum walsbyi (strain DSM 16790 / HBSQ001): fhs (Q18JB5)
- Halothermothrix orenii (strain H 168 / OCM 544 / DSM 9562): fhs (B8D067)
- Heliobacterium modesticaldum (strain ATCC 51547 / Ice1): fhs (B0TBP1)
- Herpetosiphon aurantiacus (strain ATCC 23779 / DSM 785 / 114-95): fhs (A9B4H8)
- Homo sapiens (Human): MTHFD1 (P11586), MTHFD1L (Q6UB35)
- Hyphomonas neptunium (strain ATCC 15444): fhs (Q0BX04)
- Jannaschia sp. (strain CCS1): fhs (Q28TR4)
- Kosmotoga olearia (strain ATCC BAA-1733 / DSM 21960 / TBF 19.5.1): fhs (C5CI89)
- Lachnoclostridium phytofermentans (strain ATCC 700394 / DSM 18823 / ISDg) (Clostridium phytofermentans): fhs (A9KNJ5)
- Lachnospira eligens (strain ATCC 27750 / DSM 3376 / VPI C15-48 / C15-B4) (Eubacterium eligens): fhs (C4Z1V6)
- Lacticaseibacillus casei (strain BL23) (Lactobacillus casei): fhs (B3WEG3)
- Lacticaseibacillus paracasei (strain ATCC 334 / BCRC 17002 / CCUG 31169 / CIP 107868 / KCTC 3260 / NRRL B-441) (Lactobacillus paracasei): fhs (Q038Y4)
- Lactiplantibacillus plantarum (strain ATCC BAA-793 / NCIMB 8826 / WCFS1) (Lactobacillus plantarum): fhs (Q88W76)
- Lactobacillus acidophilus (strain ATCC 700396 / NCK56 / N2 / NCFM): fhs1 (Q5FJY2), fhs2 (Q5FIU5)
- Lactobacillus delbrueckii subsp. bulgaricus (strain ATCC 11842 / DSM 20081 / BCRC 10696 / JCM 1002 / NBRC 13953 / NCIMB 11778 / NCTC 12712 / WDCM 00102 / Lb 14): fhs (Q1GA94)
- Lactobacillus delbrueckii subsp. bulgaricus (strain ATCC BAA-365 / Lb-18): fhs (Q04AM0)
- Lactobacillus gasseri (strain ATCC 33323 / DSM 20243 / BCRC 14619 / CIP 102991 / JCM 1131 / KCTC 3163 / NCIMB 11718 / NCTC 13722 / AM63): fhs (Q043I0)
- Lactobacillus johnsonii (strain CNCM I-12250 / La1 / NCC 533): fhs (Q74JC1)
- Lactococcus lactis subsp. cremoris (strain MG1363): fhs (A2RLK1)
- Lactococcus lactis subsp. cremoris (strain SK11): fhs (Q02ZS7)
- Lactococcus lactis subsp. lactis (strain IL1403) (Streptococcus lactis): fhs (Q9CH07)
- Latilactobacillus sakei subsp. sakei (strain 23K) (Lactobacillus sakei subsp. sakei): fhs (Q38X32)
- Lawsonia intracellularis (strain PHE/MN1-00): fhs (Q1MPZ9)
- Leuconostoc citreum (strain KM20): fhs (B1MY45)
- Leuconostoc mesenteroides subsp. mesenteroides (strain ATCC 8293 / DSM 20343 / BCRC 11652 / CCM 1803 / JCM 6124 / NCDO 523 / NBRC 100496 / NCIMB 8023 / NCTC 12954 / NRRL B-1118 / 37Y): fhs (Q03YB1)
- Levilactobacillus brevis (strain ATCC 367 / BCRC 12310 / CIP 105137 / JCM 1170 / LMG 11437 / NCIMB 947 / NCTC 947) (Lactobacillus brevis): fhs (Q03S45)
- Ligilactobacillus salivarius (strain UCC118) (Lactobacillus salivarius): fhs (Q1WTW0)
- Limosilactobacillus fermentum (strain NBRC 3956 / LMG 18251) (Lactobacillus fermentum): fhs (B2GF64)
- Limosilactobacillus reuteri (strain DSM 20016) (Lactobacillus reuteri): fhs (A5VHS9)
- Limosilactobacillus reuteri subsp. reuteri (strain JCM 1112) (Lactobacillus reuteri): fhs (B2G5A9)
- Listeria innocua serovar 6a (strain ATCC BAA-680 / CLIP 11262): fhs (Q92AD2)
- Listeria monocytogenes serotype 4a (strain HCC23): fhs (B8DDM6)
- Listeria monocytogenes serotype 4b (strain CLIP80459): fhs (C1KWH6)
- Listeria monocytogenes serotype 4b (strain F2365): fhs (Q71YD9)
- Listeria monocytogenes serovar 1/2a (strain ATCC BAA-679 / EGD-e): fhs (Q8Y624)
- Listeria welshimeri serovar 6b (strain ATCC 35897 / DSM 20650 / CCUG 15529 / CIP 8149 / NCTC 11857 / SLCC 5334 / V8): fhs (A0AJY2)
- Malacoplasma penetrans (strain HF-2) (Mycoplasma penetrans): fhs (Q8EUQ1)
- Maricaulis maris (strain MCS10) (Caulobacter maris): fhs (Q0APT3)
- Mesorhizobium japonicum (strain LMG 29417 / CECT 9101 / MAFF 303099) (Mesorhizobium loti (strain MAFF 303099)): fhs (Q98HQ4)
- Methanocorpusculum labreanum (strain ATCC 43576 / DSM 4855 / Z): fhs (A2SS72)
- Methylibium petroleiphilum (strain ATCC BAA-1232 / LMG 22953 / PM1): fhs (A2SKX8)
- Methylobacillus flagellatus (strain ATCC 51484 / DSM 6875 / VKM B-1610 / KT): fhs (Q1GZ16)
- Methylobacterium nodulans (strain LMG 21967 / CNCM I-2342 / ORS 2060): fhs (B8IBS4)
- Methylobacterium radiotolerans (strain ATCC 27329 / DSM 1819 / JCM 2831 / NBRC 15690 / NCIMB 10815 / 0-1): fhs (B1M0D1)
- Methylobacterium sp. (strain 4-46): fhs (B0UQF5)
- Methylocella silvestris (strain DSM 15510 / CIP 108128 / LMG 27833 / NCIMB 13906 / BL2): fhs (B8EKB9)
- Methylococcus capsulatus (strain ATCC 33009 / NCIMB 11132 / Bath): fhs (Q605Q9)
- Methylorubrum extorquens (strain ATCC 14718 / DSM 1338 / JCM 2805 / NCIMB 9133 / AM1) (Methylobacterium extorquens): fhs (Q83WS0)
- Methylorubrum extorquens (strain CM4 / NCIMB 13688) (Methylobacterium extorquens): fhs (B7L0A5)
- Methylorubrum extorquens (strain PA1) (Methylobacterium extorquens): fhs (A9VZT0)
- Methylorubrum populi (strain ATCC BAA-705 / NCIMB 13946 / BJ001) (Methylobacterium populi): fhs (B1ZJ88)
- Moorella thermoacetica (strain ATCC 39073 / JCM 9320): fhs (Q2RM91)
- Mus musculus (Mouse): Mthfd1 (Q922D8), Mthfd1l (Q3V3R1)
- Myxococcus xanthus (strain DK1622): fhs (Q1DFW5)
- Natranaerobius thermophilus (strain ATCC BAA-1301 / DSM 18059 / JW/NM-WN-LF): fhs (B2A3Q6)
- Neisseria gonorrhoeae (strain ATCC 700825 / FA 1090): fhs (Q5FAG1)
- Neisseria gonorrhoeae (strain NCCP11945): fhs (B4RP08)
- Neisseria meningitidis serogroup A / serotype 4A (strain DSM 15465 / Z2491): fhs (Q9JVY8)
- Neisseria meningitidis serogroup B (strain ATCC BAA-335 / MC58): fhs (Q9JXY2)
- Neisseria meningitidis serogroup C (strain 053442): fhs (A9M1J1)
- Neisseria meningitidis serogroup C / serotype 2a (strain ATCC 700532 / DSM 15464 / FAM18): fhs (A1KS57)
- Neomoorella thermoacetica (Clostridium thermoaceticum): fhs (P21164)
- Nocardioides sp. (strain ATCC BAA-499 / JS614): fhs (A1SQH3)
- Oenococcus oeni (strain ATCC BAA-331 / PSU-1): fhs (Q04FS6)
- Paenarthrobacter aurescens (strain TC1): fhs (A1R8N9)
- Parabacteroides distasonis (strain ATCC 8503 / DSM 20701 / CIP 104284 / JCM 5825 / NCTC 11152): fhs (A6LAR6)
- Paracoccus denitrificans (strain Pd 1222): fhs1 (A1B1M8)
- Pediococcus pentosaceus (strain ATCC 25745 / CCUG 21536 / LMG 10740 / 183-1w): fhs (Q03FM6)
- Pelagibacter ubique (strain HTCC1062): fhs (Q4FL49)
- Peptoclostridium acidaminophilum (Eubacterium acidaminophilum): fhs (Q5XZD9)
- Petrotoga mobilis (strain DSM 10674 / SJ95): fhs (A9BIV8)
- Phocaeicola vulgatus (strain ATCC 8482 / DSM 1447 / JCM 5826 / CCUG 4940 / NBRC 14291 / NCTC 11154) (Bacteroides vulgatus): fhs (A6L4P0)
- Photobacterium profundum (strain SS9): fhs (Q6LNJ0)
- Picrophilus torridus (strain ATCC 700027 / DSM 9790 / JCM 10055 / NBRC 100828 / KAW 2/3): fhs (Q6KZM3)
- Pongo abelii (Sumatran orangutan) (Pongo pygmaeus abelii): MTHFD1 (Q5R8P0)
- Porphyromonas gingivalis (strain ATCC BAA-308 / W83): fhs (Q7MUZ8)
- Proteus mirabilis (strain HI4320): fhs (B4ET09)
- Pseudothermotoga lettingae (strain ATCC BAA-301 / DSM 14385 / NBRC 107922 / TMO) (Thermotoga lettingae): fhs (A8F7D5)
- Psychrobacter sp. (strain PRwf-1): fhs (A5WI04)
- Rattus norvegicus (Rat): Mthfd1 (P27653)
- Renibacterium salmoninarum (strain ATCC 33209 / DSM 20767 / JCM 11484 / NBRC 15589 / NCIMB 2235): fhs (A9WMW3)
- Rhizobium etli (strain ATCC 51251 / DSM 11541 / JCM 21823 / NBRC 15573 / CFN 42): fhs (Q2K5P2)
- Rhizobium etli (strain CIAT 652): fhs (B3PV59)
- Rhizobium johnstonii (strain DSM 114642 / LMG 32736 / 3841) (Rhizobium leguminosarum bv. viciae): fhs (Q1MDG4)
- Rhizobium leguminosarum bv. trifolii (strain WSM2304): fhs (B5ZYA2)
- Rhizobium meliloti (strain 1021) (Ensifer meliloti) (Sinorhizobium meliloti): fhs (Q92N42)
- Rhizobium rhizogenes (strain K84 / ATCC BAA-868) (Agrobacterium radiobacter): fhs (B9J7E8)
- Roseiflexus castenholzii (strain DSM 13941 / HLO8): fhs (A7NGQ9)
- Roseiflexus sp. (strain RS-1): fhs (A5UPV2)
- Roseobacter denitrificans (strain ATCC 33942 / OCh 114) (Erythrobacter sp. (strain OCh 114)) (Roseobacter denitrificans): fhs (Q160C2)
- Rubrobacter xylanophilus (strain DSM 9941 / JCM 11954 / NBRC 16129 / PRD-1): fhs1 (Q1AXZ4), fhs2 (Q1AVP8), fhs3 (Q1AT39)
- Ruegeria pomeroyi (strain ATCC 700808 / DSM 15171 / DSS-3) (Silicibacter pomeroyi): fhs1 (Q5LNV0)
- Ruegeria sp. (strain TM1040) (Silicibacter sp.): fhs (Q1GE26)
- Ruminiclostridium cellulolyticum (strain ATCC 35319 / DSM 5812 / JCM 6584 / H10) (Clostridium cellulolyticum): fhs (B8I3S9)
- Saccharomyces cerevisiae (strain ATCC 204508 / S288c) (Baker's yeast): ADE3 (P07245), MIS1 (P09440)
- Saccharopolyspora erythraea (strain ATCC 11635 / DSM 40517 / JCM 4748 / NBRC 13426 / NCIMB 8594 / NRRL 2338): fhs (A4FL80)
- Schizosaccharomyces pombe (strain 972 / ATCC 24843) (Fission yeast): SPBC839.16 (Q8WZJ7), ade9 (O43007)
- Shewanella amazonensis (strain ATCC BAA-1098 / SB2B): fhs (A1SAE2)
- Shewanella baltica (strain OS155 / ATCC BAA-1091): fhs (A3CZY6)
- Shewanella baltica (strain OS185): fhs (A6WSY9)
- Shewanella baltica (strain OS195): fhs (A9L3Z6)
- Shewanella baltica (strain OS223): fhs (B8ECE1)
- Shewanella halifaxensis (strain HAW-EB4): fhs (B0TVP3)
- Shewanella loihica (strain ATCC BAA-1088 / PV-4): fhs (A3QA17)
- Shewanella oneidensis (strain ATCC 700550 / JCM 31522 / CIP 106686 / LMG 19005 / NCIMB 14063 / MR-1): fhs (Q8EJA7)
- Shewanella pealeana (strain ATCC 700345 / ANG-SQ1): fhs (A8H8Z4)
- Shewanella piezotolerans (strain WP3 / JCM 13877): fhs (B8CI99)
- Shewanella putrefaciens (strain CN-32 / ATCC BAA-453): fhs (A4YAP3)
- Shewanella sediminis (strain HAW-EB3): fhs (A8FQV1)
- Shewanella sp. (strain ANA-3): fhs (A0KSN0)
- Shewanella sp. (strain MR-4): fhs (Q0HMS6)
- Shewanella sp. (strain MR-7): fhs (Q0HR05)
- Shewanella sp. (strain W3-18-1): fhs (A1RFN3)
- Shewanella woodyi (strain ATCC 51908 / MS32): fhs (B1KJC0)
- Sinorhizobium fredii (strain NBRC 101917 / NGR234): fhs (C3MFQ8)
- Sinorhizobium medicae (strain WSM419) (Ensifer medicae): fhs (A6UBV0)
- Sphingobium sp. (strain NBRC 103272 / SYK-6): fhs (O66164)
- Spinacia oleracea (Spinach): P28723
- Spodoptera frugiperda (Fall armyworm): Q27772
- Staphylococcus aureus (strain COL): fhs (Q5HF42)
- Staphylococcus aureus (strain JH1): fhs (A6U2J8)
- Staphylococcus aureus (strain JH9): fhs (A5ITQ4)
- Staphylococcus aureus (strain MRSA252): fhs (Q6GFX6)
- Staphylococcus aureus (strain MSSA476): fhs (Q6G8J5)
- Staphylococcus aureus (strain MW2): fhs (Q8NW37)
- Staphylococcus aureus (strain Mu3 / ATCC 700698): fhs (A7X3G5)
- Staphylococcus aureus (strain Mu50 / ATCC 700699): fhs (Q99TD2)
- Staphylococcus aureus (strain N315): fhs (Q7A535)
- Staphylococcus aureus (strain NCTC 8325 / PS 47): fhs (Q2G296)
- Staphylococcus aureus (strain Newman): fhs (A6QHR5)
- Staphylococcus aureus (strain USA300 / TCH1516): fhs (A8Z2Q0)
- Staphylococcus aureus (strain USA300): fhs (Q2FG06)
- Staphylococcus aureus (strain bovine RF122 / ET3-1): fhs (Q2YTF6)
- Staphylococcus carnosus (strain TM300): fhs (B9DN77)
- Staphylococcus epidermidis (strain ATCC 12228 / FDA PCI 1200): fhs (Q8CNV9)
- Staphylococcus epidermidis (strain ATCC 35984 / DSM 28319 / BCRC 17069 / CCUG 31568 / BM 3577 / RP62A): fhs (Q5HNH4)
- Staphylococcus haemolyticus (strain JCSC1435): fhs (Q4L776)
- Streptococcus agalactiae serotype III (strain NEM316): fhs (Q8E5E3)
- Streptococcus agalactiae serotype Ia (strain ATCC 27591 / A909 / CDC SS700): fhs (Q3K138)
- Streptococcus agalactiae serotype V (strain ATCC BAA-611 / 2603 V/R): fhs (Q8DZP5)
- Streptococcus equi subsp. equi (strain 4047): fhs (C0M9N3)
- Streptococcus equi subsp. zooepidemicus (strain H70): fhs (C0MFU5)
- Streptococcus equi subsp. zooepidemicus (strain MGCS10565): fhs (B4U2T6)
- Streptococcus mutans serotype c (strain ATCC 700610 / UA159): fhs (Q59925)
- Streptococcus pneumoniae (strain 70585): fhs (C1C7J4)
- Streptococcus pneumoniae (strain ATCC 700669 / Spain 23F-1): fhs (B8ZJQ0)
- Streptococcus pneumoniae (strain ATCC BAA-255 / R6): fhs (Q8DPL5)
- Streptococcus pneumoniae (strain CGSP14): fhs (B2IPQ3)
- Streptococcus pneumoniae (strain Hungary19A-6): fhs (B1IC26)
- Streptococcus pneumoniae (strain JJA): fhs (C1CEI6)
- Streptococcus pneumoniae (strain P1031): fhs (C1CKW9)
- Streptococcus pneumoniae (strain Taiwan19F-14): fhs (C1CR74)
- Streptococcus pneumoniae serotype 19F (strain G54): fhs (B5E4W4)
- Streptococcus pneumoniae serotype 2 (strain D39 / NCTC 7466): fhs (Q04K90)
- Streptococcus pneumoniae serotype 4 (strain ATCC BAA-334 / TIGR4): fhs (Q97QI2)
- Streptococcus pyogenes serotype M1: fhs1 (Q99ZI9), fhs2 (Q99XR2)
- Streptococcus pyogenes serotype M12 (strain MGAS2096): fhs1 (Q1JBM0), fhs2 (Q1J9F2)
- Streptococcus pyogenes serotype M12 (strain MGAS9429): fhs1 (Q1JLK2), fhs2 (Q1JJK1)
- Streptococcus pyogenes serotype M18 (strain MGAS8232): fhs1 (Q8P0X5), fhs2 (Q8NZ49)
- Streptococcus pyogenes serotype M2 (strain MGAS10270): fhs1 (Q1JGN8), fhs2 (Q1JEK4)
- Streptococcus pyogenes serotype M28 (strain MGAS6180): fhs1 (Q48TE8), fhs2 (Q48QZ2)
- Streptococcus pyogenes serotype M3 (strain ATCC BAA-595 / MGAS315): fhs1 (P0DF90), fhs2 (P0DF92)
- Streptococcus pyogenes serotype M3 (strain SSI-1): fhs1 (P0DF91), fhs2 (P0DF93)
- Streptococcus pyogenes serotype M4 (strain MGAS10750): fhs1 (Q1J6F7), fhs2 (Q1J4C0)
- Streptococcus pyogenes serotype M5 (strain Manfredo): fhs1 (A2REC4), fhs2 (A2RGS2)
- Streptococcus pyogenes serotype M6 (strain ATCC BAA-946 / MGAS10394): fhs1 (Q5XC12), fhs2 (Q5X9K7)
- Streptococcus sanguinis (strain SK36): fhs1 (A3CL27), fhs2 (A3CN49)
- Streptococcus suis (strain 05ZYH33): fhs (A4VU67)
- Streptococcus suis (strain 98HAH33): fhs (A4W0G0)
- Streptococcus thermophilus (strain ATCC BAA-250 / LMG 18311): fhs (Q5M4U2)
- Streptococcus thermophilus (strain ATCC BAA-491 / LMD-9): fhs (Q03L41)
- Streptococcus thermophilus (strain CNRZ 1066): fhs (Q5M083)
- Streptococcus uberis (strain ATCC BAA-854 / 0140J): fhs (B9DS83)
- Symbiobacterium thermophilum (strain DSM 24528 / JCM 14929 / IAM 14863 / T): fhs (Q67JH9)
- Syntrophobacter fumaroxidans (strain DSM 10017 / MPOB): fhs (A0LLR3)
- Syntrophomonas wolfei subsp. wolfei (strain DSM 2245B / Goettingen): fhs (Q0AX38)
- Syntrophus aciditrophicus (strain SB): fhs (Q2LU82)
- Thermoanaerobacter pseudethanolicus (strain ATCC 33223 / 39E) (Clostridium thermohydrosulfuricum): fhs (B0KC36)
- Thermoanaerobacter sp. (strain X514): fhs (B0K5A5)
- Thermodesulfovibrio yellowstonii (strain ATCC 51303 / DSM 11347 / YP87): fhs (B5YJE1)
- Thermoplasma acidophilum (strain ATCC 25905 / DSM 1728 / JCM 9062 / NBRC 15155 / AMRC-C165): fhs (Q9HI67)
- Thermoplasma volcanium (strain ATCC 51530 / DSM 4299 / JCM 9571 / NBRC 15438 / GSS1): fhs (Q97CL3)
- Thermosipho africanus (strain TCF52B): fhs (B7IG29)
- Thermosipho melanesiensis (strain DSM 12029 / CIP 104789 / BI429): fhs (A6LJS5)
- Thermotoga maritima (strain ATCC 43589 / DSM 3109 / JCM 10099 / NBRC 100826 / MSB8): fhs (Q9X287)
- Thermotoga petrophila (strain ATCC BAA-488 / DSM 13995 / JCM 10881 / RKU-1): fhs (A5ILJ8)
- Thermotoga sp. (strain RQ2): fhs (B1LAQ7)
- Thermus thermophilus (strain ATCC BAA-163 / DSM 7039 / HB27): fhs (Q72GY9)
- Treponema denticola (strain ATCC 35405 / DSM 14222 / CIP 103919 / JCM 8153 / KCTC 15104): fhs (Q73RR6)
- Ureaplasma parvum serovar 3 (strain ATCC 700970): fhs (Q9PQS1)
- Vibrio atlanticus (strain LGP32) (Vibrio splendidus (strain Mel32)): fhs (B7VSJ2)
- Vibrio campbellii (strain ATCC BAA-1116): fhs (A7N5E9)
- Vibrio cholerae serotype O1 (strain ATCC 39315 / El Tor Inaba N16961): fhs (Q9KLX7)
- Vibrio parahaemolyticus serotype O3:K6 (strain RIMD 2210633): fhs (Q87HX2)
- Vibrio vulnificus (strain CMCP6): fhs (Q8D7D8)
- Vibrio vulnificus (strain YJ016): fhs (Q7MEE8)
- Yersinia enterocolitica serotype O:8 / biotype 1B (strain NCTC 13174 / 8081): fhs (A1JMA3)
- Zymomonas mobilis subsp. mobilis (strain ATCC 31821 / ZM4 / CP4): fhs (Q5NQC7)

This is EC 6.3.4.3, formate--tetrahydrofolate ligase.
Other names: formyltetrahydrofolate synthetase; tetrahydrofolate formylase; tetrahydrofolic formylase
Class: Ligases (EC 6.-.-.-) > Forming carbon-nitrogen bonds (EC 6.3.-.-) > Other carbon--nitrogen ligases (EC 6.3.4.-)
Comments:
- In eukaryotes occurs as a trifunctional enzyme also having EC 1.5.1.5 and EC 3.5.4.9 activity.
